Proposed metabolites and metabolic pathway of 7
Design, Synthesis, and Biological Evaluation of Stable Colchicine Binding Site Tubulin Inhibitors as Potential Anticancer Agents. Yan Lu, et al. J Med Chem. 2014 Sep 11;57(17):7355-7366. PMC4161160, F9
